A model for DOG-1 function in genome stability and ICL response
A DOG's View of Fanconi Anemia: Insights from C. elegans . Martin Jones, et al. Anemia. 2012;2012:323721. PMC3368526, F3

A model for DOG-1 function in genome stability and ICL response. The left panel illustrates DOG-1's role in G-tract maintenance. G4 formation on the lagging strand is resolved by the helicase function of DOG-1 and replication proceeds efficiently. In the absence of DOG-1 HR mediated by the FA pathway resolves a subset of stalled forks. Repair utilizing the mutagenic NHEJ repair mechanism results in deletions. The right panel describes a possible model for DOG-1 ICL sensitivity. In the presence of DOG-1, G4 structures may be resolved and not available as substrate for ICL stabilization. In the absence of DOG-1 G4 structures are available as substrate for ICL stabilization leading to an in increase in fork stalling, which is interpreted as an ICL sensitivity phenotype.
